Organism: Escherichia coli K-12 MG1655
Source: RegulonDB 14.5
Location: 3060850-3066280, forward strand
Promoter sequences: the transcription start is the capital letter

Genes in order:
1. scpA (b2917): methylmalonyl-CoA mutase
2. argK (b2918): methylmalonyl-CoA mutase-interacting GTPase YgfD
3. scpB (b2919): methylmalonyl-CoA decarboxylase
4. scpC (b2920): propionyl-CoA:succinate CoA transferase

Transcription units:
- scpA, argK, scpB, scpC; activated by FNR. Weak evidence, PMID 10769117.

Operon: scpA-argK-scpBC
